Automatic matches of the figure's words to Homo sapiens gene names (unchecked): DHFR, MTHFD1, BHMT

Caption: Overview of one-carbon metabolism. Abbreviations: 5-MTHF, 5-methyltetrahydrofolate; B12, cobalamin/methylcobalamin; B2, riboflavin; B6, pyridoxal phosphate (pyridoxine/pyridoxal/pyridoxamine); BAD, betaine aldehyde dehydrogenase; BHMT, betaine–homocysteine methyltransferase; CBS, cystationine-β synthase; CHD, choline dehydrogenase; CSE, cystathionine γ-lyase; DMG, dimethylglycine; UMFA, unmetabolized folic acid; MAT, methionine adenosyltransferase; MS, methionine synthase; MTHFR, methylenetetrahydrofolate reductase; MTRR, methionine synthase reductase; SAH, S-adenosylhomocysteine; SAHH, S-adenosylhomocysteine hydrolase; SAM, S-adenosylmethionine; SHMT, serine hydroxymethyltransferase; THF, tetrahydrofolate. Lines are color-coded to represent specific metabolic pathways: green for folate metabolism, blue for the choline metabolic pathway, red for the methionine cycle, and orange for the transsulfuration pathway. The alphabetical labels in the diagram correspond to the metabolic processes and enzymatic reactions discussed in main the text, A–D: The folate cycle, representing the metabolism of ingested folic acid (FA) to 5-methyltetrahydrofolate (5-MTHF), E–F: Remethylation of homocysteine to methionine by 5-MTHF (E) or betaine (F), G–I: The methionine cycle and S-adenosylmethionine (SAM)-dependent transmethylation reactions, J–L: The transsulfuration pathway, leading from homocysteine to the synthesis of cysteine and taurine. This metabolism diagram is reprinted from our previous article [14]
Paper: Association Between Folic Acid Use and Serum One-Carbon Metabolism-Related Metabolites in Maternal and Cord Blood of Japanese Pregnant Women. Yoshinori Kubo, et al. Metabolites. 2026 Apr;16(4). PMC13118084, F1
Pathway figure: One-carbon metabolism
